(24E)-24-ethylidenelophenol (cpd46812) in ModelSEED biochemistry

formula C30H50O, charge 0, mass 426.724; SMILES C/C=C(\CC[C@@H](C)[C@H]1CC[C@H]2C3=CC[C@H]4[C@H](C)[C@@H](O)CC[C@]4(C)[C@H]3CC[C@]12C)C(C)C; InChIKey LPZCCMIISIBREI-WJGZXGSFSA-N

Synonyms: (24E)-4alpha-methyl-5alpha-stigmasta-7,24(28)-dien-3beta-ol

MetaCyc CPD-24186

Formed in:
- S-Adenosyl-L-methionine + 24-Methylene lophenol <=> S-Adenosyl-homocysteine + H+ + (24E)-24-ethylidenelophenol (rxn58389)
Consumed in:
- 3 O2 + 5 H+ + 6 FERROCYTOCHROME-B5 + (24E)-24-ethylidenelophenol <=> 4 H2O + 6 FERRICYTOCHROME-B5 + (24E)-4alpha-carboxy-stigmasta-7,24(241)-dien-3beta-ol (rxn58654)
- O2 + 2 H+ + 2 FERROCYTOCHROME-B5 + (24E)-24-ethylidenelophenol <=> H2O + 2 FERRICYTOCHROME-B5 + (24E)-4alpha-hydroxymethyl-stigmasta-7,24(241)-dien-3beta-ol (rxn59687)